OR52L2P (Homo sapiens): relations recorded in Comparative Toxicogenomics Database

OR52L2P is affected by 4,4'-sulfonyldiphenol [PMID 33476716].